Organism: Homo sapiens
Source: CORUM
Purification: two hybrid array
Reference: PMID 10551266

Subunits (2):
- KCNB1 (potassium voltage-gated channel subfamily B member 1): Potassium voltage-gated channel subfamily B member 1
- KCNG2 (potassium voltage-gated channel modifier subfamily G member 2): Voltage-gated potassium channel regulatory subunit KCNG2

Complex: KCNB1-KCNG2 complex
The results of protein-protein docking and whole cell patch-clamp measurements implied that the deletion variant in KCNG2 could affect its binding the KV2.1 protein, and finally affect the function of Kv channel, which is an important determinant in regulation of heartbeat. Therefore, the authors inferred that the variable KCNG2 gene may affect the function of Kv channel by changing the binding conformation of KCNG2 and KV2.1 proteins and then adversely affect propagation from the sinoatrial node and cardiac impulse formation by changing the action potential repolarization of heart cells (PMID: 35285753)
Synonyms: Kv2.1-Kv6.2 complex
Functions: voltage-gated potassium channel activity; potassium ion transmembrane transport
Drugs: The most resiliant feature of the Kv2.1-Kv6.2 channels was their submicromolar sensitivity to the antiarrhythmic drug propafenone.
